Lipopolysaccharide Biosynthesis Recycling in Shigella dysenteriae Sd197
Subsystem of iSDY_1059, a genome-scale metabolic model of Shigella dysenteriae Sd197. It holds 2 reactions and 6 genes.

1. Phosphoethanolamine lipid IVa transport via vector periplasm to extracellular (ENLIPIDAt1ex)
   Periplasmic lipid A binding protein + 1' Phosphoethanolamin lipidIVa -> 1' Phosphoethanolamin lipidIVa  (periplasm)
   Genes: (yhbG [SDY_3382] and yjgP [SDY_4285] and yjgQ [SDY_4286]) or (yhbG [SDY_3382] and yjgP [SDY_4285] and yjgQ [SDY_4286] and yrbK [SDY_3380])

2. Phosphoethanolamine lipid IVa transport via vector periplasm to extracellular (ENLIPIDAt2ex)
   1' Phosphoethanolamin lipidIVa [periplasm] -> Periplasmic lipid A binding protein [periplasm] + 1' Phosphoethanolamin lipidIVa [extracellular space]
   Genes: imp [SDY_0079] and rlpB [SDY_0563]